Relations of Homo sapiens EFCAB7 in Comparative Toxicogenomics Database, through Pathway Commons

EFCAB7 is affected by Aflatoxin B2 alpha [PMID 30157460]; Arsenic [PMID 25304211]; FR900359 [PMID 37730182]; Resveratrol [PMID 23557933]; S-(1,2-dichlorovinyl)-L-cysteine [PMID 35811015]; Zinc deficiency [PMID 18593933]; acrylamide [PMID 32763439]; aflatoxin B1 [PMID 27153756]; aflatoxin M1 [PMID 30928695]; calcitriol [PMID 16002434]; cyclosporin A [PMID 20106945, 25562108]; dicrotophos [PMID 28302478]; ethyl methanesulfonate [PMID 23649840]; formaldehyde [PMID 23649840]; lipopolysaccharide [PMID 35811015]; methyl methanesulfonate [PMID 23649840]; quercetin [PMID 21632981]; quinolin-8-ol [PMID 21632981]; sunitinib [PMID 31533062]; valproic acid [PMID 24935251, 29154799].